A human gene variant entry

[Variations]
- mutations; OmimVar: 123890

[Networks]
- TCR/BCR signaling (nt06537)

[Diseases]
- Systemic lupus erythematosus (H00080)
- Hashimoto thyroiditis (H00081)
- Autoimmune lymphoproliferative syndromes (H00108)

This variant is CTLA4 mutation.
KEGG variant 1493v1, Homo sapiens
Type: Loss of function
Gene: CTLA4  cytotoxic T-lymphocyte protein 4 isoform CTLA4-TM precursor

[References]
- Jury EC et al. Abnormal CTLA-4 function in T cells from patients with systemic lupus erythematosus. Eur J Immunol 40:569-78 (2010) doi:10.1002/eji.200939781
- Ueda H et al. Association of the T-cell regulatory gene CTLA4 with susceptibility to autoimmune disease. Nature 423:506-11 (2003) doi:10.1038/nature01621
- Kuehn HS et al. Immune dysregulation in human subjects with heterozygous germline mutations in CTLA4. Science 345:1623-1627 (2014) doi:10.1126/science.1255904
